IFIT2: innate immunity interactions
Curated in InnateDB. Organism: Homo sapiens.

- IFIT2 interacts with CDK9 (physical association; IFIT2 dna). chromatin immunoprecipitation assay, epithelial cell of lung, lung adenocarcinoma cell line, PMID 23596302
- IFIT2 interacts with IRF9 (physical association; IFIT2 dna). chromatin immunoprecipitation assays, fibroblast, foreskin fibroblast cell line, PMID 16497831
- IFIT2 interacts with MED23 (physical association; IFIT2 dna). chromatin immunoprecipitation assays, epithelial cell, cervical cancer cell line, PMID 12509459
- IFIT2 interacts with POLR2F (transcriptional regulation; IFIT2 dna). chromatin immunoprecipitation assay, lymphocyte, Burkitt lymphoma cell line, PMID 23994473
- IRF3 interacts with IFIT2 (physical association; IFIT2 dna). chromatin immunoprecipitation assay, epithelial cell, embryonic kidney cell line, PMID 20357099; chromatin immunoprecipitation assay, epithelial cell of lung, lung adenocarcinoma cell line, PMID 23596302
- ISG15 interacts with IFIT2 (physical association). affinity chromatography technology, PMID 16009940; unspecified method, epithelial cell, cervical cancer cell line, PMID 16009940
- KRT18 interacts with IFIT2 (physical association; IFIT2 dna). anti bait coimmunoprecipitation, neck squamous cell carcinoma cell line, PMID 18819931
- MED14 interacts with IFIT2 (physical association; IFIT2 dna). chromatin immunoprecipitation assays, epithelial cell, cervical cancer cell line, PMID 12509459
- STAT1 interacts with IFIT2 (physical association; IFIT2 dna). chromatin immunoprecipitation assays, fibroblast, foreskin fibroblast cell line, PMID 15194680
- STAT1 physically interacts with IFIT2 (physical interaction; IFIT2 dna). chromatin immunoprecipitation assays, fibroblast, skin, PMID 14600148
- STAT2 interacts with IFIT2 (physical association; IFIT2 dna). chromatin immunoprecipitation assays, fibroblast, foreskin fibroblast cell line, PMID 15194680; chromatin immunoprecipitation assays, epithelial cell, cervical cancer cell line, PMID 12509459; chromatin immunoprecipitation assays, fibroblast, foreskin fibroblast cell line, PMID 16497831
- STAT2 physically interacts with IFIT2 (physical interaction; IFIT2 dna). chromatin immunoprecipitation assays, fibroblast, skin, PMID 14600148
- TMEM173 interacts with IFIT2 (physical association). anti tag coimmunoprecipitation, kidney cell line, PMID 19416887; anti bait coimmunoprecipitation, kidney cell line, PMID 19416887
- ZBTB16 interacts with IFIT2 (physical association; IFIT2 dna). chromatin immunoprecipitation assays, monocyte, histiocytic lymphoma cell, PMID 19523849